Scoring Galaxy-SynBioCAD predicted pathways with literature pathways and expert validation data
The automated Galaxy-SynBioCAD pipeline for synthetic biology design and engineering. Joan Hérisson, et al. Nat Commun. 2022;13:5082. PMC9424320, F2

a Pathways for different targets and different hosts are extracted from literature (cf. Literature data benchmarking subsection), this is illustrated here for production of phenol in E. coli. b Galaxy-SynBioCAD workflows are run on the literature targets and hosts. c A collection of Galaxy-SynBioCAD generated pathways is compiled. Pathway ‘A’ producing phenol in E. coli from tyrosine is highlighted. d The Galaxy-SynBioCAD generated pathways are compared with the literature pathways using a matching algorithm (cf. ‘Supplementary_Text’ file). The plot shows for each literature pathway the best matching pathways among all Galaxy-SynBioCAD generated pathways. Pathways having a matching score above 0.5 are identical (similarity of 1) to literature pathways as far as main substrate and products are concerned. The raw data can be found in Supplementary file ‘Dataset ’, tab ‘literature_matching_score’. e Galaxy-SynBioCAD generated pathways are evaluated by metabolic engineer experts whose task is to select in batches of 5 generated pathways which ones are valid (cf. Expert validation trial benchmarking subsection). f Valid pathways according to experts and pathways matching literature are added to a training set of labeled pathways. g The set of labeled pathways is used to train a classifier printing out a machine learning score to assess if a given pathway is valid or not (cf. Machine Learning Global Scoring in Methods section). The figure plots the results obtained for all pathways generated by Galaxy-SynBioCAD. The raw data, including the training set, can be found in the Supplementary file ‘Dataset ’. Using a machine learning global score threshold of 0.5, the accuracy retrieving literature of expert labeled pathways is 0.91 with a false positive rate of 0.10 in 4-fold cross validation (cf. Supplementary file ‘Dataset ’, tab ‘Pathway_PredictedScore’). Source data are provided in the ‘Source Data’ file.
